MNXR120675: reaction in the MetaNetX namespace

Reaction: 5-Methoxybenzimidazole (MNXM1100406) + S-adenosyl-L-methionine (MNXM1363767) = 5-Methoxy-6-methylbenzimidazole (MNXM1100474) + S-adenosyl-L-homocysteine (MNXM1102167) + H(+) (MNXM1)
Mass and charge balanced.
Compounds:
- 5-Methoxybenzimidazole (MNXM1100406; keggC:C22450), C8H8N2O, charge 0, SMILES COC1=CC2=C(C=C1)NC=N2
- S-adenosyl-L-methionine (MNXM1363767; chebi:59789), C15H23N6O5S, charge 1, SMILES C[S+](CC[C@H]([NH3+])C(=O)[O-])C[C@H]1O[C@@H](N2C=NC3=C2N=CN=C3N)[C@H](O)[C@@H]1O
- 5-Methoxy-6-methylbenzimidazole (MNXM1100474; keggC:C22451), C9H10N2O, charge 0, SMILES COC1=CC2=C(C=C1C)NC=N2
- S-adenosyl-L-homocysteine (MNXM1102167; chebi:57856), C14H20N6O5S, charge 0, SMILES NC1=NC=NC2=C1N=CN2[C@@H]1O[C@H](CSCC[C@H]([NH3+])C(=O)[O-])[C@@H](O)[C@H]1O
- H(+) (MNXM1; mnx:PROTON), H, charge 1, SMILES [H+]
EC numbers: 2.1.1.M10

The same reaction in each source database:
- MetaCyc RXN-17124: S-adenosyl-L-methionine + 5-methoxybenzimidazole => 5-methoxy-6-methylbenzimidazole + S-adenosyl-L-homocysteine + H+
- ModelSEED rxn42788: S-Adenosyl-L-methionine + 5-methoxy-benzimidazole = S-Adenosyl-homocysteine + H+ + 5-methoxy-6-methylbenzimidazole
